Integrative analyses of mRNA and microRNA expression profiles reveal the innate immune mechanism for the resistance to Vibrio parahaemolyticus infection in Epinephelus coioides
Integrative analyses of mRNA and microRNA expression profiles reveal the innate immune mechanism for the resistance to Vibrio parahaemolyticus infection in Epinephelus coioides . Xifeng Qiao, et al. Front Immunol. 2022;13:982973. PMC9437975, F7

Simplified overview of several pathways. (A) Simplified overview of Complement system pathway. (B) Simplified overview of Apoptosis pathway. (C) Simplified overview of Phosphatidylinositol signaling system pathway. The red box represents significantly enriched target genes. (D) Simplified overview of Lysosome pathway. The red box represents significantly enriched target genes. (E) Simplified overview of p53 signaling pathway. (F) Simplified overview of Intestinal immune network for IgA production pathway.

Candidate Homo sapiens genes, from OCR of the figure and alias matching: CFH, AN, PERP, CS, MAG, CD28, CD4, BCL2, CD40, CCR9, IL19, CA1, CCL2
